MNT
Organism: Homo sapiens

Complexes listed under this subunit:
1. MNT-MAX transcriptional repressor complex: MNT x2 [ComplexPortal; PMID 28230739, 14755292, 34572909, 24384812]